Relations of Homo sapiens SLC29A4P1 in Comparative Toxicogenomics Database, through Pathway Commons

SLC29A4P1 is affected by 5-aza-2'-deoxycytidine [PMID 23300844]; butanal [PMID 26079696]; cisplatin [PMID 23300844]; pentanal [PMID 26079696]; zoledronic acid [PMID 24714768].